SP3: innate immunity interactions
Curated in InnateDB. Organism: Homo sapiens.

SP3 physically associates with CD3G promoter (physical association). chromatin immunoprecipitation assay, T cell, T-lymphoma cell line, PMID 17822534